Orotic acid (JAN)
KEGG drug D00055

## Properties
  Formula: C5H4N2O4
  Exact mass: 156.0171
  Mol weight: 156.10

## Efficacy
  Choleretic

## Classification
  Risk category of Japanese OTC drugs > Third-class OTC drugs > Inorganic and organic chemicals > Orotic acid

## Comment
  Same as: C00295

## Cross-references
  CAS: 65-86-1
  PubChem: 7847123
  ChEBI: 16742
  PDB-CCD: ORO[PDBj]
  LigandBox: D00055
  NIKKAJI: J2.359K
